L-2-Amino-6-oxoheptanedioate
KEGG compound C03871
Also called: L-2-Amino-6-oxopimelate

## Properties
  Formula: C7H11NO5
  Exact mass: 189.0637
  Mol weight: 189.17

## Reactions
  meso-2,6-Diaminoheptanedioate + NADP+ + H2O <=> L-2-Amino-6-oxoheptanedioate + Ammonia + NADPH + H+ (R02755, EC 1.4.1.16)
  L-2-Amino-6-oxoheptanedioate <=> 2,3,4,5-Tetrahydrodipicolinate + H2O (R04336)

## Pathways
  Lysine biosynthesis (map00300)
  Metabolic pathways (map01100)
  Biosynthesis of secondary metabolites (map01110)
  Biosynthesis of amino acids (map01230)

## Modules
  Lysine biosynthesis, DAP dehydrogenase pathway, aspartate => lysine (M00526)

## Cross-references
  PubChem: 6605
  ChEBI: 28245
  PDB-CCD: 26P[PDBj]
  NIKKAJI: J1.813.077G
